MNXR193278: 3-oxoacyl-[acyl-carrier-protein] reductase

Reaction: a (12S)-12-methyl-3-oxotetradecanoyl-[acp] (MNXM1133783) + H(+) (MNXM1) + NADPH (MNXM738702) = a (3R,12S)-3-hydroxy-12-methyltetradecanoyl-[acp] (MNXM1133866) + NADP(+) (MNXM5)
Mass and charge balanced.
EC numbers: 1.1.1.100 (3-oxoacyl-[acyl-carrier-protein] reductase)

The same reaction in each source database:
- MetaCyc RXN-21631: a (3R,12S)-3-hydroxy-12-methyltetradecanoyl-[acp] + NADP+ <= a (12S)-12-methyl-3-oxotetradecanoyl-[acp] + NADPH + H+
